Automatic matches of the figure's words to Homo sapiens gene names (unchecked): CASP6, CASP2, CASP3, CASP12, CASP5, CASP14, NFKB1, CASP4, CASP7, RHD, TP53, CASP1, CASP10, CASP9, CASP8

Caption: Ginsenoside Rh2 induces both apoptosis and paraptosis in colorectal cancer cells. In addition, Rh2 also activates ROS-NF-κB pathway, which counteracts cell death induction.
Paper: Ginsenoside Rh2 induces apoptosis and paraptosis-like cell death in colorectal cancer cells through activation of p53. Binghui Li, et al. Cancer Lett. ;301(2):185-192. PMC3022099, Figure 7
Pathway figure: Ginsenoside Rh2 induces apoptosis and paraptosis-like cell death in colorectal cancer cells through activation of p53
